A biochemical reaction

Equation:
Oxalate + 2 Oxidized ferredoxin <=> 2 CO2 + 2 Reduced ferredoxin + 2 H+

Compounds:
- CO2 (C00011, CO2)
- H+ (C00080, H)
- Reduced ferredoxin (C00138)
- Oxidized ferredoxin (C00139)
- Oxalate (C00209, C2H2O4)

Substrate-product pairs:
- CO2 / Oxalate (RC02802)

The reaction described above: oxalate:ferredoxin oxidoreductase
KEGG reaction R09486

Enzymes:
- oxalate oxidoreductase (EC 1.2.7.10)
